Organism: Homo sapiens
Source: Ramilowski location, location

Members (358):
1. ABL1, ACHE, AKAP5, AKAP7, ALDH3B1, ALPG, ALPI, ALPL, ALPP, ARF6, ART1, ART3, ART4, BASP1, BCAN, BLK, BROX, BST1, BST2, CA4, CABP1, CABP2, CCNY, CD109, CD14, CD160, CD177, CD24, CD48, CD52, CD55, CD58, CD59, CDC42, CDC42SE1, CDC42SE2, CDH13, CDK5R1, CDK5R2, CEACAM5, CEACAM6, CEACAM7, CEACAM8, CFC1, CHCHD3, CHCHD6, CHMP3, CHMP6, CHRNA4, CIB1
2. CNP, CNTFR, CNTN1, CNTN2, CNTN3, CNTN4, CNTN5, CNTN6, CPLX3, CPLX4, CPM, CRIPTO, CYB5R3, CYS1, DHH, DIRAS1, DIRAS2, DIRAS3, DLG2, DNAJA1, DNAJA2, DNAJA4, DNAJC5, DNAJC5B, DNAJC5G, DPEP1, DPEP2, DPEP3, DST, DUSP15, EFNA1, EFNA2, EFNA3, EFNA4, EFNA5, ENPP6, EPB42, ERAS, FBXL2, FCER2, FCGR3B, FGR, FMNL1, FOLR1, FOLR2, FRS3, GABARAPL1, GAD2, GAS1, GBP1
3. GBP2, GBP5, GFRA1, GFRA2, GFRA3, GFRA4, GLIPR2, GML, GNA11, GNA12, GNA13, GNAZ, GNG10, GNG11, GNG12, GNG13, GNG2, GNG3, GNG4, GNG5, GNG7, GNG8, GNGT1, GNGT2, GOLGA7, GOLGA7B, GORASP2, GP2, GPC1, GPC2, GPC3, GPC4, GPC5, GPC6, GPRIN1, GRK1, GRK6, GRK7, GUCA1A, HCK, HID1, HJV, HRAS, HYAL2, IHH, INPP5A, ITLN1, KCNIP2, KCNIP3, KRAS
4. LAMTOR1, LCK, LMNB1, LMNB2, LPL, LSAMP, LY6D, LY6E, LY6G6C, LY6G6D, LY6H, LY6K, LYNX1, LYPD1, LYPD2, LYPD3, LYPD4, LYPD5, LYPD6B, LYPD8, MAP1LC3A, MAP1LC3B, MAP1LC3B2, MAP1LC3C, MAPK10, MARCKS, MDGA1, MDGA2, MELTF, MGST3, MIEN1, MMP17, MMP25, MPP1, MRAS, MS4A1, MSLN, MSRA, NCAM1, NEGR1, NRAS, NRN1, NRN1L, NT5E, NTM, NTNG1, NTNG2, OMG, OPCML, OTOA
5. PAK2, PALM, PALM2AKAP2, PALM3, PDE2A, PDE6A, PDE6B, PDE6C, PECAM1, PEX19, PHKA1, PHKA2, PHKB, PLA2G4C, PLAUR, PLD1, PLSCR1, PPP1R16A, PPP1R16B, PRKG2, PRMT8, PRND, PRNP, PRSS21, PSCA, PSKH1, RAB10, RAB11A, RAB11B, RAB12, RAB13, RAB14, RAB15, RAB17, RAB18, RAB19, RAB1B, RAB20, RAB21, RAB22A, RAB23, RAB24, RAB25, RAB26, RAB27A, RAB27B, RAB28, RAB29, RAB2A, RAB2B
6. RAB30, RAB31, RAB32, RAB33A, RAB33B, RAB35, RAB36, RAB38, RAB39A, RAB39B, RAB3A, RAB3B, RAB3C, RAB3D, RAB40A, RAB40AL, RAB40B, RAB40C, RAB42, RAB43, RAB44, RAB4B, RAB5A, RAB5B, RAB5C, RAB6A, RAB6B, RAB7A, RAB7B, RAB8A, RAB8B, RAB9A, RAB9B, RAC1, RAET1L, RALA, RALB, RAP1A, RAP2A, RAP2B, RAP2C, RASD1, RASD2, RASL10A, RASL10B, RBSN, RECK, RFTN1, RFTN2, RGMA
7. RGMB, RGS17, RGS19, RGS20, RGS7BP, RHEB, RHEBL1, RHOA, RHOB, RHOC, RHOD, RHOF, RHOG, RHOH, RHOJ, RHOQ, RHOU, RHOV, RND1, RND2, RP2, RPE65, RRAS, RRAS2, RTN4R, RTN4RL1, RTN4RL2, SCIMP, SEMA7A, SHH, SLURP2, SMPD3, SNAP23, SNAP25, SPACA4, SPAM1, SPRN, STK16, STOM, TECTA, TECTB, TEX101, TFPI, TGM1, THY1, TNFRSF10C, TREH, UBL3, UCHL1, ULBP1
8. ULBP2, ULBP3, UMOD, USP32, VNN1, VNN2, XPNPEP2, YKT6

Category: lipid-anchor